# 7,8-dihydroneopterin:oxygen oxidoreductase
KEGG reaction R11037

## Equation
7,8-Dihydroneopterin + Oxygen <=> 7,8-Dihydroxanthopterin + Formate + Glycolaldehyde

## Compounds
Oxygen (C00007, O2)
Formate (C00058, CH2O2)
Glycolaldehyde (C00266, C2H4O2)
7,8-Dihydroneopterin (C04874, C9H13N5O4)
7,8-Dihydroxanthopterin (C21065, C6H7N5O2)

## Substrate-product pairs
Glycolaldehyde / 7,8-Dihydroneopterin (RC00721)
7,8-Dihydroneopterin / 7,8-Dihydroxanthopterin (RC03333)
Formate / 7,8-Dihydroneopterin (RC03334)

## Pathways
Folate biosynthesis (map00790)

## Enzymes
7,8-dihydroneopterin oxygenase (EC 1.13.11.81)

## Orthologs
7,8-dihydroneopterin aldolase/epimerase/oxygenase (folB, K01633): Arabidopsis FOLB1, FOLB3, FOLB2; E. coli folB

## Cross-references
RHEA: 45335
